MNXR119473: fusicocca-2,10(14)-diene 8-hydroxylase

Reaction: fusicocca-2,10(14)-diene-8beta-ol + an oxidized flavin + H2O = fusicocca-2,10(14)-diene + a reduced flavin + O2
Not balanced or not checked.
EC numbers: 1.14.14

The same reaction in each source database:
- MetaCyc RXN-15591 (fusicocca-2,10(14)-diene 8-hydroxylase): fusicocca-2,10(14)-diene + a reduced [NADPH-hemoprotein reductase] + dioxygen => fusicocca-2,10(14)-diene-8beta-ol + an oxidized [NADPH-hemoprotein reductase] + H2O
